mql7 (cpd11451) in ModelSEED biochemistry

formula C21H24O2, charge 0, mass 650.0

Synonyms: Menaquinone; Menatetrenone; Vitamin K2; menaquinone; vitamin K2

KEGG C00828

Formed in:
- NADPH + S-Adenosyl-L-methionine + 2dmmq7 <=> NADP + S-Adenosyl-homocysteine + 2 H+ + mql7 (rxn05266)
- Glycerol-3-phosphate + Menaquinone 7 <=> Glycerone-phosphate + mql7 (rxn05739, EC 1.1.99.5)
- NADH + H+ + Menaquinone 7 <=> NAD + mql7 (rxn05747, EC 1.6.5.2, 1.6.5.3)
- FADH2 + Menaquinone 7 <=> FAD + mql7 (rxn05749)
- S-Adenosyl-L-methionine + 2dmmq7 <=> S-Adenosyl-homocysteine + H+ + mql7 (rxn06831, EC 2.1.1.163)
- 0.5 O2 + Menaquinol <=> H2O + mql7 (rxn11148)
- 0.5 O2 [inside] + 4 H+ [inside] + Menaquinol [inside] <=> H2O [inside] + 4 H+ [outside] + mql7 [inside] (rxn11149)
- 3 H+ [inside] + Menaquinol [inside] + cytochrome-C-ox [inside] <=> 3 H+ [outside] + mql7 [inside] + cytochrome-C-red [inside] (rxn11150)
- H+ + Nitrate + Menaquinol <=> H2O + Nitrite + mql7 (rxn11160)
- NADH [inside] + 3 H+ [inside] + Menaquinone 7 [inside] <=> NAD [inside] + 2 H+ [outside] + mql7 [inside] (rxn12665)
- S-Dihydroorotate + Menaquinone 7 <=> Orotate + mql7 (rxn13690, EC 1.3.99.11)
- Formate [inside] + 2 H+ [outside] + Menaquinone 7 [outside] <=> CO2 [inside] + H+ [inside] + mql7 [outside] (rxn13701, EC 1.2.2.1)
- Menaquinone 7 [inside] + H2 [outside] <=> mql7 [inside] (rxn13715)
- D-Lactate + Menaquinone 7 <=> Pyruvate + mql7 (rxn13717, EC 1.1.2.4)
- L-Lactate + Menaquinone 7 <=> Pyruvate + mql7 (rxn13719, EC 1.1.2.3)
- NADH [inside] + 5 H+ [inside] + Menaquinone 7 [inside] <=> NAD [inside] + 4 H+ [outside] + mql7 [inside] (rxn13727, EC 1.6.5.3)
- L-Aspartate + Menaquinone 7 <=> Iminoaspartate + mql7 (rxn13760)
- 1,4-Dihydroxy-6-naphthoate <=> mql7 (rxn15757)
- 2 NO + Menaquinol <=> H2O + Nitrous oxide + mql7 (rxn16282, EC 1.7.5.2)
- O2 + 2 Menaquinol <=> 2 H2O + 2 mql7 (rxn16334, EC 1.10.3.12)
- Dithiothreitol + 2,3-Epoxymenaquinone <=> H2O + Oxidized dithiothreitol + mql7 (rxn16838, EC 1.1.4.1)
- mql7 [inside] <=> mql7 [outside] (rxn39122)
- H2S2O3 + Menaquinol <=> H+ + Sulfite + H2S + mql7 (rxn40038)
Consumed in:
- H+ [outside] + Nitrate [inside] + mql7 [inside] <=> H2O [inside] + Nitrite [inside] + Menaquinone 7 [inside] (rxn05748, EC 1.7.99.4)
- 2 H+ + mql7 <=> Menaquinol (rxn06287, EC 1.6.5.-)
- mql7 + H2 <=> Menaquinol (rxn06288, EC 1.12.5.1)
- mql7 + Q <=> Isopentenyldiphosphate + Geranylgeranyl diphosphate + RING (rxn06289)
- H+ [inside] + 2 Cytochrome c3+ [inside] + mql7 [inside] <=> 3 H+ [outside] + 2 Cytochrome c2+ [inside] + Menaquinone 7 [inside] (rxn10044, EC 1.10.2.2)
- 0.5 O2 [inside] + 2 H+ [inside] + mql7 [inside] <=> H2O [inside] + 2 H+ [outside] + Menaquinone 7 [inside] (rxn10045)
- 0.5 O2 [inside] + 4 H+ [inside] + mql7 [inside] <=> H2O [inside] + 4 H+ [outside] + Menaquinone 7 [inside] (rxn10046)
- 2 H+ [outside] + FADH2 [inside] + mql7 [inside] <=> FAD [inside] + 2 H+ [inside] + Menaquinol [inside] (rxn11093)
- NADH + H+ + mql7 <=> NAD + Menaquinol (rxn11156, EC 1.6.5.2)
- mql7 [outside] + 2 Co3+ [inside] <=> 2 H+ [inside] + 2 Co2+ [inside] + Menaquinone 7 [outside] (rxn13678)
- 1.5 mql7 [outside] + chromate [inside] <=> H2O [inside] + 1.5 Menaquinone 7 [outside] + Cr(OH)3 [inside] (rxn13683)
- DMSO [inside] + mql7 [outside] <=> H2O [inside] + Methyl sulfide [inside] + Menaquinone 7 [outside] (rxn13692)
- 2 Fe+3 [inside] + mql7 [outside] <=> 2 H+ [inside] + 2 Fe+2 [inside] + Menaquinone 7 [outside] (rxn13702)
- Fumarate [inside] + mql7 [outside] <=> Succinate [inside] + Menaquinone 7 [outside] (rxn13706, EC 1.3.99.1)
- 2 H+ [inside] + mql7 [outside] + Manganese(IV) oxide [inside] <=> 2 H2O [inside] + Mn2+ [inside] + Menaquinone 7 [outside] (rxn13723)
- H+ [inside] + Nitrate [inside] + mql7 [outside] <=> H2O [inside] + Nitrite [inside] + Menaquinone 7 [outside] (rxn13732, EC 1.7.99.4)
- H+ [inside] + Nitrite [inside] + 3 mql7 [outside] <=> 2 H2O [inside] + NH3 [inside] + 3 Menaquinone 7 [outside] (rxn13735, EC 1.7.2.2)
- H+ [inside] + Sulfite [inside] + 3 mql7 [outside] <=> 3 H2O [inside] + H+ [outside] + H2S [inside] + 3 Menaquinone 7 [outside] (rxn13745)
- H2S2O3 [inside] + mql7 [outside] <=> H+ [inside] + Sulfite [inside] + H2S [inside] + Menaquinone 7 [outside] (rxn13749)
- 2 H+ [inside] + Tetrathionate [outside] + mql7 [inside] <=> 2 H+ [outside] + 2 H2S2O3 [outside] + Menaquinone 7 [inside] (rxn13751)
- mql7 [outside] + Uranyl [inside] <=> 2 H+ [inside] + Menaquinone 7 [outside] + Uranium dioxide [inside] (rxn13754)
- ProtoporphyrinogenIX + 3 mql7 <=> Protoporphyrin + 3 Menaquinol (rxn16331, EC 1.3.5.3)
- Succinate + mql7 <=> Fumarate + Menaquinol (rxn16332, EC 1.3.5.4)
- H2O + Methyl sulfide + mql7 <=> DMSO + Menaquinol (rxn16343, EC 1.8.5.3)